Reaction catalysed:
- oleandomycin + ATP = oleandomycin 2'-O-phosphate + ADP + H(+)
Rhea reactions: oleandomycin + ATP = oleandomycin 2'-O-phosphate + ADP + H(+) (RHEA:18333); erythromycin A + ATP = erythromycin A 2'-O-phosphate + ADP + H(+) (RHEA:88159); spiramycin I + ATP = spiramycin I 2'-O-phosphate + ADP + H(+) (RHEA:88163)

Swiss-Prot proteins (2 in 2 organisms):
- Escherichia coli: mphA (Q47396)
- Escherichia coli O83:H1 (strain NRG 857C / AIEC): mphB (A0A0H3EUF3)

This is EC 2.7.1.136, macrolide 2'-kinase.
Class: Transferases (EC 2.-.-.-) > Transferring phosphorus-containing groups (EC 2.7.-.-) > Phosphotransferases with an alcohol group as acceptor (EC 2.7.1.-)
Comments:
- Erythromycin, spiramycin and some other macrolide antibiotics can also act as acceptors.
